EC 1.14.99.24: steroid 9alpha-monooxygenase

Other names: steroid 9alpha-hydroxylase
Class: Oxidoreductases (EC 1.-.-.-) > Acting on paired donors, with incorporation or reduction of molecular oxygen. The oxygen incorporated need not be derived from O2 (EC 1.14.-.-) > Miscellaneous (EC 1.14.99.-)
Reaction catalysed:
- pregna-4,9(11)-diene-3,20-dione + AH2 + O2 = 9,11alpha-epoxypregn-4-ene-3,20-dione + A + H2O
Rhea reactions: pregna-4,9(11)-diene-3,20-dione + AH2 + O2 = 9,11alpha-epoxypregn-4-ene-3,20-dione + A + H2O (RHEA:19557)
Comments:
- An enzyme system involving a flavoprotein (FMN) and two iron-sulfur proteins.
